MNXR130533: galactokinase

Reaction: 3-Deoxy-D-galactose 1-phosphate (MNXM166160) + ADP (MNXM40333) = ATP (MNXM3) + 3-Deoxy-D-galactose (MNXM734874)
Not balanced or not checked.
Compounds:
- 3-Deoxy-D-galactose 1-phosphate (MNXM166160; sabiorkM:26614)
- ADP (MNXM40333; chebi:456216), C10H12N5O10P2, charge -3, SMILES NC1=NC=NC2=C1N=CN2[C@@H]1O[C@H](COP(=O)([O-])OP(=O)([O-])[O-])[C@@H](O)[C@H]1O
- ATP (MNXM3; chebi:30616), C10H12N5O13P3, charge -4, SMILES NC1=NC=NC2=C1N=CN2[C@@H]1O[C@H](COP(=O)([O-])OP(=O)([O-])OP(=O)([O-])[O-])[C@@H](O)[C@H]1O
- 3-Deoxy-D-galactose (MNXM734874; sabiorkM:26615), C6H12O5, charge 0, SMILES O=C[C@H](O)C[C@@H](O)[C@@H](O)CO
EC numbers: 2.7.1.6 (galactokinase)

The same reaction in each source database:
- SABIO-RK 11480: ATP + 3-Deoxy-D-galactose = ADP + 3-Deoxy-D-galactose 1-phosphate
